Pathway: L-leucine biosynthesis
Organism: Pseudomonas putida (strain ATCC 700007 / DSM 6899 / JCM 31910 / BCRC 17059 / LMG 24140 / F1)

Class: Amino-acid biosynthesis

Sub-pathway: L-leucine from 3-methyl-2-oxobutanoate
Step 1 of 4: 2-isopropylmalate synthase, gene leuA (Pput_1065), UniProt A5VZB6, EC 2.3.3.13
  3-methyl-2-oxobutanoate + acetyl-CoA + H2O = (2S)-2-isopropylmalate + CoA + H(+) [RHEA:21524]
  Cofactors: Mg(2+)
  Location: Cytoplasm
  Function: Catalyzes the condensation of the acetyl group of acetyl-CoA with 3-methyl-2-oxobutanoate (2-ketoisovalerate) to form 3-carboxy-3-hydroxy-4-methylpentanoate (2-isopropylmalate).
  Evidence for the pathway: by sequence model
